Relations of Homo sapiens PANK2 in Recon X, through Pathway Commons
The pairs below are inferred automatically from reactions and complexes. Any citations are for those, not for the pair itself.

PANK2 catalyses a step that follows the step catalysed by ACAA2 [PMID 1121274, 1679347, 3194209, 6378901, 7649996, 7775433 and 13 more]; ACADM [PMID 1121274, 1679347, 2565344, 3035565, 3194209, 6378901 and 4 more]; ACADS [PMID 1121274, 1679347, 2565344, 3035565, 3194209, 6378901 and 3 more]; ACADVL [PMID 1121274, 1679347, 3194209, 6378901, 8241273, 20195903 and 1 more]; ACAT1 [PMID 676035, 1121274, 1679347, 3194209, 6378901, 8241273]; ACOT2 [PMID 1121274, 1679347, 3194209, 6378901, 8241273, 9153233 and 9 more]; ACOT7 [PMID 1121274, 1679347, 3194209, 6378901, 8241273, 9153233 and 9 more]; ACSL1 [PMID 1121274, 1679347, 3194209, 6378901, 8241273, 9784915 and 3 more]; ACSL3 [PMID 1121274, 1679347, 3194209, 6378901, 8241273, 9784915 and 3 more]; ACSL4 [PMID 1121274, 1679347, 3194209, 6378901, 8241273, 9784915 and 3 more]; ACSL5 [PMID 1121274, 1679347, 3194209, 6378901, 8241273, 9784915 and 3 more]; ACSS1 [PMID 1121274, 1679347, 3194209, 4326157, 6378901, 8241273 and 1 more]; ADH1A [PMID 1121274, 1679347, 3194209, 6378901, 8241273]; ADH1B [PMID 1121274, 1679347, 3194209, 6378901, 8241273]; ADH1C [PMID 1121274, 1679347, 3194209, 6378901, 8241273]; ADH4 [PMID 1121274, 1679347, 3194209, 6378901, 8241273]; ADH5 [PMID 1121274, 1679347, 3194209, 6378901, 8241273]; ADH6 [PMID 1121274, 1679347, 3194209, 6378901, 8241273]; ADH7 [PMID 1121274, 1679347, 3194209, 6378901, 8241273]; ALAS1 [PMID 1121274, 1679347, 2263504, 3194209, 6378901, 8241273]; ALAS2 [PMID 1121274, 1679347, 2263504, 3194209, 6378901, 8241273]; ALDH1B1 [PMID 1121274, 1679347, 3194209, 6378901, 8241273, 12654921]; ALDH2 [PMID 1121274, 1679347, 3194209, 6378901, 8241273, 12654921]; ALDH3A2 [PMID 1121274, 1679347, 3194209, 6378901, 8241273, 12654921]; ALDH6A1 [PMID 1121274, 1527093, 1679347, 3194209, 6378901, 6418146 and 2 more].
PANK2 catalyses a step that follows the step catalysed by ALDH7A1 [PMID 1121274, 1679347, 3194209, 6378901, 8241273, 12654921]; ALDH9A1 [PMID 1121274, 1679347, 3194209, 6378901, 8241273, 12654921]; BCKDHB [PMID 1121274, 1679347, 2699399, 3194209, 6378901, 8241273 and 1 more]; CPT2 [PMID 1121274, 1679347, 3194209, 6378901, 8241273]; CRAT [PMID 1121274, 1679347, 3194209, 3759988, 6378901, 8241273 and 1 more]; CS [PMID 1121274, 1679347, 3194209, 6378901, 8241273, 9933076 and 1 more]; DLD [PMID 1121274, 1679347, 3194209, 6378901, 8241273, 12372595 and 1 more]; ECHS1 [PMID 1121274, 1679347, 3194209, 6378901, 8188708, 8241273 and 3 more]; ENPP1 [PMID 1121274, 1550553, 1651711, 1679347, 3194209, 6378901 and 7 more]; ENTPD1 [PMID 1121274, 1679347, 3194209, 6378901, 7592562, 8241273 and 4 more]; ENTPD3 [PMID 1121274, 1679347, 3194209, 6378901, 7592562, 8241273 and 4 more]; ENTPD8 [PMID 1121274, 1679347, 3194209, 6378901, 7592562, 8241273 and 4 more]; GCAT [PMID 1121274, 1679347, 2263504, 3194209, 6378901, 8241273 and 1 more]; GLYAT [PMID 657530, 1121274, 1679347, 3194209, 3707752, 6378901 and 4 more]; HADH [PMID 1121274, 1679347, 3194209, 6378901, 8241273, 20195903 and 1 more]; HADHB [PMID 1121274, 1679347, 3194209, 6378901, 7649996, 7775433 and 13 more]; HMGCL [PMID 1121274, 1679347, 3194209, 6378901, 8241273, 11129331]; HMGCS2 [PMID 1121274, 1679347, 3194209, 6378901, 7893153, 8241273]; MCAT [PMID 1121274, 1679347, 3194209, 6378901, 8241273, 12882974]; MCCC1 [PMID 1121274, 1679347, 3194209, 6378901, 7059658, 8241273]; MCCC2 [PMID 1121274, 1679347, 3194209, 6378901, 7059658, 8241273]; MLYCD [PMID 1121274, 1679347, 3194209, 6378901, 8241273, 12123667 and 1 more]; NAGS [PMID 1121274, 1679347, 3194209, 6378901, 7126172, 8241273 and 3 more]; PANK1 [PMID 1591235, 5723340, 5914340, 6338006]; PANK3 [PMID 1591235, 5723340, 5914340, 6338006].
PANK2 catalyses a step that follows the step catalysed by PANK4 [PMID 1591235, 5723340, 5914340, 6338006]; PDHA1 [PMID 1121274, 1679347, 3194209, 6378901, 8241273, 12372595 and 1 more]; PDHA2 [PMID 1121274, 1679347, 3194209, 6378901, 8241273, 12372595 and 1 more]; PDHB [PMID 1121274, 1679347, 3194209, 6378901, 8241273, 12372595 and 1 more]; PDHX [PMID 1121274, 1679347, 3194209, 6378901, 8241273, 12372595 and 1 more]; PTS [PMID 1121274, 1550553, 1651711, 1679347, 3194209, 6378901 and 7 more]; SCD [PMID 1121274, 1679347, 3194209, 6378901, 8076640, 8241273 and 1 more]; SCD5 [PMID 1121274, 1679347, 3194209, 6378901, 8076640, 8241273 and 1 more]; SCP2 [PMID 1121274, 1679347, 3194209, 6378901, 8241273, 10706581]; SDS [PMID 34392, 1121274, 1679347, 3194209, 6151837, 6378901 and 5 more]; SLC25A16 [PMID 1121274, 1679347, 3194209, 6378901, 8241273, 14598172]; SPR [PMID 1121274, 1679347, 1735445, 1988962, 2355017, 3194209 and 4 more]; SUCLA2 [PMID 1121274, 1679347, 3194209, 6378901, 8241273, 9765291 and 1 more]; SUCLG1 [PMID 1121274, 1679347, 3194209, 6378901, 8241273, 9765291 and 1 more]; SUCLG2 [PMID 1121274, 1679347, 3194209, 6378901, 8241273, 9765291 and 1 more]; TUBA8 [PMID 1121274, 1679347, 3194209, 6378901, 8188708, 8241273 and 1 more]; VNN1 [PMID 10567687, 11491533]; VNN2 [PMID 10567687, 11491533]; VNN3P [PMID 10567687, 11491533].
PANK2 catalyses a step that precedes the step catalysed by ACAA2 [PMID 1121274, 1679347, 3194209, 6378901, 7649996, 7775433 and 13 more]; ACACB [PMID 1121274, 1679347, 3194209, 6378901, 8241273, 10677481]; ACADM [PMID 1121274, 1679347, 1730577, 1912723, 2565344, 3035565 and 7 more]; ACADS [PMID 1121274, 1679347, 2565344, 3035565, 3194209, 6378901 and 3 more]; ACADVL [PMID 1121274, 1679347, 3194209, 6378901, 8241273, 20195903 and 1 more]; ACAT1 [PMID 676035, 1121274, 1679347, 3194209, 6378901, 8241273]; ACOT2 [PMID 1121274, 1679347, 3194209, 6378901, 8241273, 9153233 and 9 more]; ACOT7 [PMID 1121274, 1679347, 3194209, 6378901, 8241273, 9153233 and 9 more]; ACSL1 [PMID 1121274, 1679347, 3194209, 6378901, 8241273, 9784915 and 3 more]; ACSL3 [PMID 1121274, 1679347, 3194209, 6378901, 8241273, 9784915 and 3 more]; ACSL4 [PMID 1121274, 1679347, 3194209, 6378901, 8241273, 9784915 and 3 more]; ACSL5 [PMID 1121274, 1679347, 3194209, 6378901, 8241273, 9784915 and 3 more]; ACSM1 [PMID 1121274, 1679347, 3194209, 3297476, 6378901, 8241273 and 1 more]; ACSS1 [PMID 1121274, 1679347, 3194209, 4326157, 6378901, 8241273 and 1 more]; ADH1A [PMID 1121274, 1679347, 3194209, 6378901, 8241273]; ADH1B [PMID 1121274, 1679347, 3194209, 6378901, 8241273]; ADH1C [PMID 1121274, 1679347, 3194209, 6378901, 8241273]; ADH4 [PMID 1121274, 1679347, 3194209, 6378901, 8241273]; ADH5 [PMID 1121274, 1679347, 3194209, 6378901, 8241273]; ADH6 [PMID 1121274, 1679347, 3194209, 6378901, 8241273]; ADH7 [PMID 1121274, 1679347, 3194209, 6378901, 8241273]; ALDH1B1 [PMID 1121274, 1679347, 3194209, 6378901, 8241273, 12654921]; ALDH2 [PMID 1121274, 1679347, 3194209, 6378901, 8241273, 12654921]; ALDH3A1 [PMID 1591235, 5723340, 5914340]; ALDH3A2 [PMID 1121274, 1679347, 3194209, 6378901, 8241273, 12654921].
PANK2 catalyses a step that precedes the step catalysed by ALDH6A1 [PMID 1121274, 1527093, 1679347, 3194209, 6378901, 6418146 and 2 more]; ALDH7A1 [PMID 1121274, 1679347, 3194209, 6378901, 8241273, 12654921]; ALDH9A1 [PMID 1121274, 1591235, 1679347, 3194209, 5723340, 5914340 and 3 more]; BCKDHA [PMID 1121274, 1429740, 1679347, 2914958, 3194209, 6378901 and 1 more]; BCKDHB [PMID 1121274, 1429740, 1679347, 2699399, 2914958, 3194209 and 3 more]; CPT2 [PMID 1121274, 1528846, 1679347, 1988962, 3194209, 6378901 and 2 more]; CRAT [PMID 1121274, 1679347, 3194209, 3759988, 6378901, 8241273 and 1 more]; CS [PMID 1121274, 1679347, 3194209, 6378901, 8241273, 9933076 and 1 more]; DBT [PMID 1121274, 1429740, 1679347, 2914958, 3194209, 6378901 and 1 more]; DLD [PMID 1121274, 1429740, 1542694, 1679347, 2914958, 3194209 and 4 more]; DLST [PMID 1121274, 1542694, 1679347, 3194209, 6378901, 8241273]; ECHS1 [PMID 1121274, 1679347, 1730577, 1912723, 3194209, 6378901 and 4 more]; ENPP1 [PMID 1121274, 1550553, 1651711, 1679347, 3194209, 6378901 and 7 more]; ENTPD1 [PMID 1121274, 1679347, 3194209, 6378901, 7592562, 8241273]; ENTPD3 [PMID 1121274, 1679347, 3194209, 6378901, 7592562, 8241273]; ENTPD8 [PMID 1121274, 1679347, 3194209, 6378901, 7592562, 8241273]; GCAT [PMID 1121274, 1679347, 3194209, 6378901, 8241273, 10712613]; GLYAT [PMID 657530, 1121274, 1679347, 3194209, 3707752, 6378901 and 4 more]; GMPS [PMID 1121274, 1679347, 3194209, 4073493, 6378901, 8241273]; HADH [PMID 1121274, 1679347, 3194209, 6378901, 8241273, 20195903 and 1 more]; HADHB [PMID 1121274, 1679347, 3194209, 6378901, 7649996, 7775433 and 13 more]; HMGCS2 [PMID 1121274, 1679347, 3194209, 6378901, 7893153, 8241273]; MCAT [PMID 1121274, 1679347, 3194209, 6378901, 8241273, 12882974]; MCCC1 [PMID 1121274, 1679347, 3194209, 6378901, 7059658, 8241273]; MCCC2 [PMID 1121274, 1679347, 3194209, 6378901, 7059658, 8241273].
PANK2 catalyses a step that precedes the step catalysed by NAGS [PMID 1121274, 1679347, 3194209, 6378901, 7126172, 8241273 and 3 more]; OGDH [PMID 1121274, 1542694, 1679347, 3194209, 6378901, 8241273]; PANK1 [PMID 1591235, 5723340, 5914340, 6338006]; PANK3 [PMID 1591235, 5723340, 5914340, 6338006]; PANK4 [PMID 1591235, 5723340, 5914340, 6338006]; PDHA1 [PMID 1121274, 1679347, 3194209, 6378901, 8241273, 12372595 and 1 more]; PDHA2 [PMID 1121274, 1679347, 3194209, 6378901, 8241273, 12372595 and 1 more]; PDHB [PMID 1121274, 1679347, 3194209, 6378901, 8241273, 12372595 and 1 more]; PDHX [PMID 1121274, 1542694, 1679347, 3194209, 6378901, 8241273 and 2 more]; PPCS [PMID 11479594, 11923312, 12095677, 12554685, 12906824, 14523052 and 6 more]; PTS [PMID 1121274, 1550553, 1651711, 1679347, 3194209, 6378901 and 7 more]; RPL36A [PMID 11923312, 12906824, 15893380]; SCD [PMID 1121274, 1679347, 3194209, 6378901, 8076640, 8241273 and 1 more]; SCD5 [PMID 1121274, 1679347, 3194209, 6378901, 8076640, 8241273 and 1 more]; SCP2 [PMID 1121274, 1679347, 3194209, 6378901, 8241273, 10706581]; SDS [PMID 34392, 1121274, 1679347, 3194209, 6151837, 6378901 and 5 more]; SLC25A16 [PMID 1121274, 1679347, 3194209, 6378901, 8241273, 14598172]; SPR [PMID 1121274, 1679347, 1735445, 1988962, 2355017, 3194209 and 4 more]; SUCLA2 [PMID 1121274, 1679347, 3194209, 6378901, 8241273, 9765291 and 1 more]; SUCLG1 [PMID 1121274, 1679347, 3194209, 6378901, 8241273, 9765291 and 1 more]; SUCLG2 [PMID 1121274, 1679347, 3194209, 6378901, 8241273, 9765291 and 1 more].
PANK2 controls consumption of (S)-3-hydroxydecanoyl-CoA [PMID 1550553, 1651711, 7150615, 8188243, 8687463, 9553139 and 2 more]; 3-oxodecanoyl-CoA [PMID 1550553, 1651711, 7150615, 8188243, 8687463, 9553139 and 2 more]; 3-oxolauroyl-CoA [PMID 1121274, 1679347, 3194209, 6378901, 8241273]; 3alpha,7alpha,12alpha-trihydroxy-5beta-cholestan-26-al [PMID 1591235, 5723340, 5914340]; 3alpha,7alpha-dihydroxy-5beta-cholest-24-enoyl-CoA [PMID 1591235, 6338006]; acetyl-CoA(4-) [PMID 1121274, 1679347, 3194209, 6378901, 8241273]; coenzyme A(4-) [PMID 1121274, 1679347, 3194209, 6378901, 8241273]; decanoyl-CoA(4-) [PMID 1121274, 1679347, 3194209, 6378901, 8241273]; pantothenic acid [PMID 11479594, 11923312, 12554685].
PANK2 controls production of (R)-4'-phosphonatopantothenate(3-) [PMID 11479594, 11923312, 12095677, 12554685, 14523052, 15105273 and 5 more]; (S)-3-hydroxydecanoyl-CoA [PMID 1550553, 1651711, 7150615, 8188243, 8687463, 9553139 and 2 more]; 3-oxodecanoyl-CoA [PMID 1550553, 1651711, 7150615, 8188243, 8687463, 9553139 and 2 more]; 3-oxolauroyl-CoA [PMID 1121274, 1679347, 3194209, 6378901, 8241273]; 3alpha,7alpha,12alpha-trihydroxy-5beta-cholestan-26-al [PMID 1591235, 6338006]; 3alpha,7alpha,12alpha-trihydroxy-5beta-cholestan-26-oic acid [PMID 1591235, 5723340, 5914340]; acetyl-CoA(4-) [PMID 1121274, 1679347, 3194209, 6378901, 8241273]; coenzyme A(4-) [PMID 1121274, 1679347, 3194209, 6378901, 8241273]; decanoyl-CoA(4-) [PMID 1121274, 1679347, 3194209, 6378901, 8241273].